MNXR173925: 17alpha-hydroxyprogesterone, NADPH2:oxygen oxidoreductase (20-hydroxylating, side-chain cleaving)

Reaction: H(+) (MNXM1) + an oxosteroid (MNXM66077) + O2 (MNXM735438) + NADPH (MNXM738702) = Steroid-Esters (MNXM21884) + NADP(+) (MNXM5) + H2O (WATER)
Mass and charge balanced.
EC numbers: 1.14.13.54 (ketosteroid monooxygenase)

The same reaction in each source database:
- ModelSEED rxn17085 (17alpha-hydroxyprogesterone, NADPH2:oxygen oxidoreductase (20-hydroxylating, side-chain cleaving); 1.14.13.54-RXN.c; androstenedione, NADPH2:oxygen oxidoreductase (17-hydroxylating, lactonizing); ketosteroid monooxygenase; ketosteroid,NADPH:oxygen oxidoreductase (20-hydroxylating, ester-producing/20-hydroxylating, side-chain cleaving/17-hydroxylating, lactonizing); progesterone, NADPH2:oxygen oxidoreductase (20-hydroxylating, ester-producing); steroid-ketone monooxygenase): NADPH + O2 + H+ + Oxosteroids = H2O + NADP + Steroid-Esters
